One subsystem of OptFlux repository model iMF721, a genome-scale metabolic model of an organism that the file does not name: 28 reactions and 28 genes.
The model file names no subsystems; reactions are grouped by the subsystem or pathway that their identifiers have in BiGG, VMH, KEGG or MetaCyc, so a group may be only a fragment of its pathway.

1. L-Arginine carboxy-lyase, EC 4.1.1.19
   L-Arginine + H+ → CO2 + Agmatine  (cytosol)
   Genes: (PSHAa2846) or (PSHAa1075)

2. Agmatine iminohydrolase, EC 3.5.3.12
   H2O + Agmatine → NH3 + N-Carbamoylputrescine  (cytosol)
   Genes: PSHAa1834

3. N-Carbamoylputrescine amidohydrolase, EC 3.5.1.53
   H2O + 2 H+ + N-Carbamoylputrescine → CO2 + NH3 + Putrescine  (cytosol)
   Genes: PSHAa1835

4. Agmatine amidinohydrolase, EC 3.5.3.11
   H2O + Agmatine ⇌ Urea + Putrescine  (cytosol)
   Genes: PSHAb0317

5. Urea:carbon-dioxide ligase (ADP-forming), EC 6.3.4.6
   ATP + Urea + H2CO3 ⇌ ADP + Phosphate + H+ + Allophanate  (cytosol)
   Genes: PSHAa1451

6. Urea-1-carboxylate amidohydrolase, EC 3.5.1.54
   H2O + 3 H+ + Allophanate → 2 CO2 + 2 NH3  (cytosol)
   Genes: PSHAa1442 and PSHAa1443

7. N2-Acetyl-L-ornithine:2-oxoglutarate aminotransferase, EC 2.6.1.11
   2-Oxoglutarate + N-Acetylornithine ⇌ L-Glutamate + 2-Acetamido-5-oxopentanoate  (cytosol)
   Genes: (PSHAa0194) or (PSHAb0428)

8. ATP:L-glutamate 5-phosphotransferase, EC 2.7.2.11
   ATP + L-Glutamate + H+ → ADP + L-Glutamyl 5-phosphate  (cytosol)
   Genes: (PSHAa0633) or (PSHAa0279)

9. L-Glutamate-5-semialdehyde:NADP+ 5-oxidoreductase (phosphorylationg), EC 1.2.1.41
   NADP + Phosphate + L-Glutamate5-semialdehyde ⇌ NADPH + L-Glutamyl 5-phosphate  (cytosol)
   Genes: PSHAa0280

10. N2-succinyl-L-ornithine:2-oxoglutarate 5-aminotransferase, EC 2.6.1.81
   2-Oxoglutarate + N2-Succinyl-L-ornithine ⇌ L-Glutamate + N-Succinyl-L-glutamate 5-semialdehyde  (cytosol)
   Genes: (PSHAa0194) or (PSHAb0428)

11. L-Glutamate 5-semialdehyde:NAD+ oxidoreductase, EC 1.5.1.12
   H2O + NAD + L-Glutamate5-semialdehyde ⇌ NADH + L-Glutamate + 2 H+  (cytosol)
   Genes: PSHAa2264

12. Acetyl-CoA:L-glutamate N-acetyltransferase, EC 2.3.1.1
   Acetyl-CoA + L-Glutamate → CoA + H+ + N-Acetyl-L-glutamate  (cytosol)
   Genes: PSHAa2287

13. ATP:N-acetyl-L-glutamate 5-phosphotransferase, EC 2.7.2.8
   ATP + H+ + N-Acetyl-L-glutamate ⇌ ADP + n-acetylglutamyl-phosphate  (cytosol)
   Genes: PSHAa2290

14. N-Acetyl-L-glutamate-5-semialdehyde:NADP+ 5-oxidoreductase, EC 1.2.1.38
   NADP + Phosphate + 2-Acetamido-5-oxopentanoate ⇌ NADPH + n-acetylglutamyl-phosphate  (cytosol)
   Genes: PSHAa2291

15. N-succinyl-L-glutamate amidohydrolase, EC 3.5.1.96
   H2O + N-Succinyl-L-glutamate ⇌ L-Glutamate + Succinate  (cytosol)
   Genes: PSHAa1633

16. N-succinyl-L-glutamate 5-semialdehyde:NAD+ oxidoreductase, EC 1.2.1.71
   H2O + NAD + N-Succinyl-L-glutamate 5-semialdehyde ⇌ NADH + 2 H+ + N-Succinyl-L-glutamate  (cytosol)
   Genes: (PSHAa0196) or (PSHAb0426)

17. 4-Aminobutyraldehyde:NAD+ oxidoreductase, EC 1.2.1.3
   H2O + NADP + 4-Aminobutanal ⇌ NADPH + 2 H+ + GABA  (cytosol)
   Genes: PSHAb0219

18. 4-aminobutanal:NAD+ 1-oxidoreductase, EC 1.2.1.3
   H2O + NAD + 4-Aminobutanal ⇌ NADH + 2 H+ + GABA  (cytosol)
   Genes: PSHAb0219

19. L-glutamate 5-semialdehyde dehydratase (spontaneous)
   L-Glutamate5-semialdehyde → H2O + H+ + 1-Pyrroline-5-carboxylate  (cytosol)
   Genes: none (spontaneous)

20. L-Proline:NAD+ 5-oxidoreductase, EC 1.5.1.2
   NAD + L-Proline ⇌ NADH + H+ + 1-Pyrroline-5-carboxylate  (cytosol)
   Genes: PSHAa2605

21. Proline dehydrogenase, EC 1.5.99.8
   FAD + L-Proline ⇌ FADH2 + 1-Pyrroline-5-carboxylate  (cytosol)
   Genes: PSHAa2264

22. L-Proline:NADP+ 5-oxidoreductase, EC 1.5.1.2
   NADP + L-Proline ⇌ NADPH + H+ + 1-Pyrroline-5-carboxylate  (cytosol)
   Genes: PSHAa2605

23. succinyl-CoA:L-arginine N2-succinyltransferase, EC 2.3.1.109
   L-Arginine + Succinyl-CoA → CoA + H+ + N2-Succinyl-L-arginine  (cytosol)
   Genes: (PSHAa0195) or (PSHAb0427)

24. N2-succinyl-L-arginine iminohydrolase (decarboxylating), EC 3.5.3.23
   2 H2O + 2 H+ + N2-Succinyl-L-arginine → CO2 + 2 NH3 + N2-Succinyl-L-ornithine  (cytosol)
   Genes: PSHAb0177

25. N2-Acetyl-L-ornithine amidohydrolase, EC 3.5.1.16
   H2O + N-Acetylornithine ⇌ Acetate + Ornithine  (cytosol)
   Genes: PSHAa2292

26. Carbamoyl-phosphate:L-ornithine carbamoyltransferase, EC 2.1.3.3
   Ornithine + Carbamoylphosphate ⇌ Phosphate + 2 H+ + Citrulline  (cytosol)
   Genes: PSHAa2289

27. L-Ornithine ammonia-lyase(cyclizing), EC 4.3.1.12
   Ornithine → NH3 + H+ + L-Proline  (cytosol)
   Genes: PSHAb0543

28. trans-4-Hydroxy-L-proline:NAD+ oxidoreductase, EC 1.5.1.12
   FAD + trans-4-Hydroxy-L-proline ⇌ FADH2 + 3-Hydroxy-L-1-pyrroline-5-carboxylate  (cytosol)
   Genes: PSHAa2264

Subsystem: Arginine and proline metabolism